Caption: The synaptic changes at MSN in NAc during repeated and chronic opioid use and withdrawal. MSNs make synapses with DArgic neurons from the VTA. They also receive glutamatergic inputs from several brain regions, including the PFC, BLA, ventral Hipp, the paraventricular nuclei of the thalamus, and the VTA. GABAergic inputs reach the MSNs from local inhibitory interneurons and from the projecting VP neurons (for more details, see Figure 1). Several of these glutamatergic and GABAergic inputs are under the presynaptic control of MORs. MORs are expressed in VgluT2+ glutamatergic neurons, and these MORs are essential in the development of naloxone-precipitated withdrawal symptoms. During repeated opioid administration, the activity of presynaptic and postsynaptic NMDAR, as well as their coupling with calcium channels, increases in the MSNs. The concentration of extracellular glutamate could increase, especially during opioid withdrawal. The reason behind this could be that the activity of GLT1 is decreased in astrocytes during OUD, and glutamate release is increased in OUD as well. In the NAc, GluN2B-containing NMDARs play a crucial role in the development of OUD. The elevated glutamate level increases the release of glycine via glycine heterotransporters located on the glutamatergic axon terminals. Glycine is capable of modulating GPR158, which is expressed on MSNs. As a recent finding, GPR158 is a metabotropic glycine receptor that activates PKA-ERK signalling in the presence of glycine. As a result of the activation of the GPR158/PKA/ERK pathway, the expression of Kv7.2 is downregulated. The downregulation of the Kv7.2 potassium channel and the increased activity of NMDARs contribute to the hyperexcitability of MSNs, which is observed during repeated opioid administration and withdrawal. During withdrawal, DA release decreases from VTA DArgic neurons due to the increased activity of GABAergic neurons projecting to the VTA DArgic neurons. In the NAc, the GABA release is increased in acute withdrawal. In accordance with this, it was shown that the excitability of MSNs decreased during acute opioid withdrawal, and hyperexcitability of MSNs could be detected during long-term opioid withdrawal. ↑: increase; ↓: decrease. Adopted from [45,108,120,130,140,141,143,161,205,208,209,210,211,212,213,214,215,216,217,218,219]. Created in BioRender. Gergely, T. (2025) https://BioRender.com/u2oekl0
Paper: Crosstalk Between Glycinergic and N-Methyl-D-Aspartate Receptor-Mediated Glutamatergic Transmission in Behaviours Associated with Opioid Use Disorder. Nariman Essmat, et al. Int J Mol Sci. 2025 Nov;26(21). PMC12609793, F2
Pathway figure: Synaptic changes at MSN in NAc during repeated and chronic opioid use and withdrawal
